MNXR155763: UDP-galactose-dependent DGDG synthase(20:5(5Z,8Z,11Z,14Z,17Z)/16:2(9Z,12Z))

Reaction: Digalactosyl-diacylglycerol(20:5(5Z,8Z,11Z,14Z,17Z)/16:2(9Z,12Z)) + UDP = 1,2-Diacyl-3-O-galactosyl-sn-glycerol(20:5(5Z,8Z,11Z,14Z,17Z)/16:2(9Z,12Z)) + UDP-alpha-D-galactose
Not balanced or not checked.
Compounds:
- Digalactosyl-diacylglycerol(20:5(5Z,8Z,11Z,14Z,17Z)/16:2(9Z,12Z)) (MNXM1092846; biggM:dgdg205n3162n4)
- UDP (MNXM1102128; chebi:58223), C9H11N2O12P2, charge -3, SMILES O=C1C=CN([C@@H]2O[C@H](COP(=O)([O-])OP(=O)([O-])[O-])[C@@H](O)[C@H]2O)C(=O)N1
- 1,2-Diacyl-3-O-galactosyl-sn-glycerol(20:5(5Z,8Z,11Z,14Z,17Z)/16:2(9Z,12Z)) (MNXM1093379; biggM:mgdg205n3162n4)
- UDP-alpha-D-galactose (MNXM1104754; chebi:66914), C15H22N2O17P2, charge -2, SMILES O=C1C=CN([C@@H]2O[C@H](COP(=O)([O-])OP(=O)([O-])O[C@H]3O[C@H](CO)[C@H](O)[C@H](O)[C@H]3O)[C@@H](O)[C@H]2O)C(=O)N1

The same reaction in each source database:
- BiGG DGDGS_EPA_HDDE_h (UDP-galactose-dependent DGDG synthase(20:5(5Z,8Z,11Z,14Z,17Z)/16:2(9Z,12Z))): H+ + UDP C9H11N2O12P2 + Digalactosyl-diacylglycerol(20:5(5Z,8Z,11Z,14Z,17Z)/16:2(9Z,12Z)) = UDPgalactose + 1,2-Diacyl-3-O-galactosyl-sn-glycerol(20:5(5Z,8Z,11Z,14Z,17Z)/16:2(9Z,12Z))
